a 1-acyl-2-hexanoyl-sn-glycero-3-phospho-(1D-myo-inositol-5-phosphate) + H2O = a 1-acyl-2-hexanoyl-sn-glycero-3-phospho-(1D-myo-inositol) + phosphate
Rhea reaction RHEA:42320

Participants:
- a 1-acyl-2-hexanoyl-sn-glycero-3-phospho-(1D-myo-inositol-5-phosphate) [1-acyl-2-hexanoyl-sn-glycero-3-phospho-(1'-D-myo-inositol-5'-phosphate)(3−)]: CHEBI:78930; formula C16H26O16P2R, charge -3; SMILES *C(=O)OC[C@H](COP(=O)([O-])O[C@H]1[C@H](O)[C@@H](OP(=O)([O-])[O-])[C@H](O)[C@@H](O)[C@H]1O)OC(=O)CCCCC
- H2O [water]: CHEBI:15377; formula H2O, charge 0; SMILES O
- a 1-acyl-2-hexanoyl-sn-glycero-3-phospho-(1D-myo-inositol) [1-acyl-2-hexanoyl-sn-glycero-3-phospho-(1'-D-myo-inositol)(1−)]: CHEBI:78931; formula C16H27O13PR, charge -1; SMILES *C(=O)OC[C@H](COP(=O)([O-])O[C@@H]1[C@H](O)[C@H](O)[C@@H](O)[C@H](O)[C@H]1O)OC(=O)CCCCC
- phosphate [hydrogenphosphate]: CHEBI:43474; formula HO4P, charge -2; SMILES O=P([O-])([O-])O
Reaction SMILES (left to right): *C(=O)OC[C@H](COP(=O)([O-])O[C@H]1[C@H](O)[C@@H](OP(=O)([O-])[O-])[C@H](O)[C@@H](O)[C@H]1O)OC(=O)CCCCC.[H]O[H]>>*C(=O)OC[C@H](COP(=O)([O-])O[C@@H]1[C@H](O)[C@H](O)[C@@H](O)[C@H](O)[C@H]1O)OC(=O)CCCCC.O=P([O-])([O-])O
Status: approved, chemically balanced.
Gene Ontology function: GO:0102091 phosphatidylinositol-5-phosphate phosphatase activity
Specific form of: a 1,2-diacyl-sn-glycero-3-phospho-(1D-myo-inositol-5-phosphate) + H2O = a 1,2-diacyl-sn-glycero-3-phospho-(1D-myo-inositol) + phosphate (RHEA:41147)

Enzymes curated in Swiss-Prot (5 proteins, 5 organisms):
- Mus musculus (Mouse): Ptpmt1, Phosphatidylglycerophosphatase and protein-tyrosine phosphatase 1 (Q66GT5; physiological direction left-to-right; experimental; PMID:15247229)
- Danio rerio (Zebrafish) (Brachydanio rerio): ptpmt1, Phosphatidylglycerophosphatase and protein-tyrosine phosphatase 1 (A1L293; physiological direction left-to-right; by similarity)
- Drosophila melanogaster (Fruit fly): PTPMT1, Phosphatidylglycerophosphatase and protein-tyrosine phosphatase 1 (Q86BN8; physiological direction left-to-right; by similarity)
- Homo sapiens (Human): PTPMT1, Phosphatidylglycerophosphatase and protein-tyrosine phosphatase 1 (Q8WUK0; physiological direction left-to-right; by similarity)
- Rattus norvegicus (Rat): Ptpmt1, Phosphatidylglycerophosphatase and protein-tyrosine phosphatase 1 (P0C089; physiological direction left-to-right; by similarity)

Literature: PMID:15247229
